Drug: Temocapril hydrochloride (JP19/USAN)
KEGG drug D01119
Also called: Acecol (TN)

[Properties]
Formula: C23H28N2O5S2. HCl
Exact mass: 512.1206
Mol weight: 513.07

[Efficacy]
Antihypertensive, Angiotensin-converting enzyme inhibitor

[Targets]
ACE (CD143)

[Pathways of the targets]
Renin-angiotensin system (hsa04614)

[Class]
Cardiovascular agent
DG01925  Renin-angiotensin system inhibitor
DG01501  Angiotensin-converting enzyme inhibitor
DG03231  Antihypertensive
DG01501  Angiotensin-converting enzyme inhibitor

[Classification]
Anatomical Therapeutic Chemical (ATC) classification > C CARDIOVASCULAR SYSTEM > C09 AGENTS ACTING ON THE RENIN-ANGIOTENSIN SYSTEM > C09A ACE INHIBITORS, PLAIN > C09AA ACE inhibitors, plain > C09AA14 Temocapril
Therapeutic category of drugs in Japan > 2  Agents affecting individual organs > 21  Cardiovascular agents > 214  Antihypertensives > 2144  Angiotensin converting enzyme inhibitors
Drug groups > Cardiovascular agent > DG01925  Renin-angiotensin system inhibitor > DG01501  Angiotensin-converting enzyme inhibitor > DG00345  Temocapril
Drug groups > Cardiovascular agent > DG03231  Antihypertensive > DG01501  Angiotensin-converting enzyme inhibitor > DG00345  Temocapril
Drug classes > Cardiovascular agent > DG01501  Angiotensin-converting enzyme inhibitor
Drug classes > Cardiovascular agent > DG03231  Antihypertensive
Target-based classification of drugs > Peptidases and inhibitors > Metallo peptidases > Family M2 > ACE (CD143)
Drugs listed in the Japanese Pharmacopoeia > Chemicals

[Comment]
Active form of prodrug: Temocaprilat
Therapeutic category: 2144
ATC code: C09AA14
Chemical structure group: DG00345
Product (DG00345): D01119<JP>

[Cross-references]
CAS: 110221-44-8
PubChem: 7848182
ChEBI: 32190
LigandBox: D01119
J-GLOBAL: J246.886G
